Carbaryl: biotransformation pathway (enviPath, EAWAG-BBD)

Carbaryl, a wide-spectrum, moderately to very toxic, N-methylcarbamate insecticide, controls over 100 species of insects. Current study shows it can produce adverse effects in humans by skin contact, inhalation, or ingestion. Carbaryl can also be harmful to human organ(s). Ingestion of carbaryl affects the lungs, kidneys, and liver. The carbaryl pathway is described by Vandana et al., (2005). Pseudomonas sp. strains C4, C5, and C6 utilize carbaryl as the sole source of carbon and energy. The metabolic pathway of carbaryl starts from 1-naphthol to 1,2-dihydroxynaphthalene and then into the napthalene pathway for degradation into intermediary metabolism.